Peptidoglycan biosynthesis in Teredinibacter turnerae (strain ATCC 39867 / T7901)

Class: Cell wall biogenesis

Member: Phospho-N-acetylmuramoyl-pentapeptide-transferase, gene mraY (TERTU_3052), UniProt C5BP37, EC 2.7.8.13
  UDP-N-acetyl-alpha-D-muramoyl-L-alanyl-gamma-D-glutamyl-meso-2,6-diaminopimeloyl-D-alanyl-D-alanine + di-trans,octa-cis-undecaprenyl phosphate = di-trans,octa-cis-undecaprenyl diphospho-N-acetyl-alpha-D-muramoyl-L-alanyl-D-glutamyl-meso-2,6-diaminopimeloyl-D-alanyl-D-alanine + UMP [RHEA:28386]
  Cofactors: Mg(2+)
  Location: Cell inner membrane; Multi-pass membrane protein
  Function: Catalyzes the initial step of the lipid cycle reactions in the biosynthesis of the cell wall peptidoglycan: transfers peptidoglycan precursor phospho-MurNAc-pentapeptide from UDP-MurNAc-pentapeptide onto the lipid carrier undecaprenyl phosphate, yielding undecaprenyl-pyrophosphoryl-MurNAc-pentapeptide, known as lipid I.
  Evidence for the pathway: by sequence model
Member: UDP-N-acetylglucosamine 1-carboxyvinyltransferase, gene murA (TERTU_3811), UniProt C5BSW4, EC 2.5.1.7
  phosphoenolpyruvate + UDP-N-acetyl-alpha-D-glucosamine = UDP-N-acetyl-3-O-(1-carboxyvinyl)-alpha-D-glucosamine + phosphate [RHEA:18681]
  Location: Cytoplasm
  Evidence for the pathway: by sequence model
Member: UDP-N-acetylmuramate--L-alanine ligase, gene murC (TERTU_3048), UniProt C5BP33, EC 6.3.2.8
  UDP-N-acetyl-alpha-D-muramate + L-alanine + ATP = UDP-N-acetyl-alpha-D-muramoyl-L-alanine + ADP + phosphate + H(+) [RHEA:23372]
  Location: Cytoplasm
  Evidence for the pathway: by sequence model
Member: UDP-N-acetylmuramoylalanine--D-glutamate ligase, gene murD (TERTU_3051), UniProt C5BP36, EC 6.3.2.9
  UDP-N-acetyl-alpha-D-muramoyl-L-alanine + D-glutamate + ATP = UDP-N-acetyl-alpha-D-muramoyl-L-alanyl-D-glutamate + ADP + phosphate + H(+) [RHEA:16429]
  Location: Cytoplasm
  Evidence for the pathway: by sequence model
